EC 3.6.1.59: 5'-(N(7)-methyl 5'-triphosphoguanosine)-[mRNA] diphosphatase

Other names: m(7)GpppN m(7)GMP phosphohydrolase; m(7)GpppX diphosphatase; m(7)GpppX pyrophosphatase
Class: Hydrolases (EC 3.-.-.-) > Acting on acid anhydrides (EC 3.6.-.-) > In phosphorus-containing anhydrides (EC 3.6.1.-)
Reaction catalysed:
- a 5'-end (N(7)-methyl 5'-triphosphoguanosine)-ribonucleoside in mRNA + H2O = a 5'-end diphospho-ribonucleoside in mRNA + N(7)-methyl-GMP + 2 H(+)
Rhea reactions: a 5'-end (N(2),N(2),N(7)-trimethyl 5'-triphosphoguanosine)-ribonucleoside in mRNA + H2O = (N(2),N(2),N(7))-trimethyl-GMP + a 5'-end diphospho-ribonucleoside in mRNA + 2 H(+) (RHEA:65384); a 5'-end (N(7)-methyl 5'-triphosphoguanosine)-ribonucleoside in mRNA + H2O = a 5'-end diphospho-ribonucleoside in mRNA + N(7)-methyl-GMP + 2 H(+) (RHEA:65388)
Comments:
- The enzyme removes (decaps) the N(7)-methylguanosine 5-phosphate cap from an mRNA degraded to a maximal length of 10 nucleotides.
- Decapping is an important process in the control of eukaryotic mRNA degradation.
- The enzyme functions to clear the cell of cap structure following decay of the RNA body.
- The nematode enzyme can also decap triply methylated substrates, 5'-(N(2),N(2),N(7)-trimethyl 5'-triphosphoguanosine)-[mRNA].
- Formerly EC 3.6.1.30.
Cofactors recorded on its proteins: Mg(2+) (4), Mn(2+) (4), Zn(2+) (4)

Swiss-Prot proteins (13 in 9 organisms):
- Ascaris suum (Pig roundworm) (Ascaris lumbricoides): D3K0N9
- Bos taurus (Bovine): DCPS (Q8MJJ7), NUDT3 (A2VE79)
- Caenorhabditis elegans: dcs-1 (G5EFS4)
- Homo sapiens (Human): DCPS (Q96C86), NUDT3 (O95989)
- Mus musculus (Mouse): Dcps (Q9DAR7), Nudt3 (Q9JI46)
- Rattus norvegicus (Rat): Dcps (Q8K4F7), Nudt3 (Q566C7)
- Saccharomyces cerevisiae (strain ATCC 204508 / S288c) (Baker's yeast): DCS1 (Q06151)
- Schizosaccharomyces pombe (strain 972 / ATCC 24843) (Fission yeast): nhm1 (Q9P7C9)
- Sus scrofa (Pig): DCPS (Q8MIZ3)
